polynucleotide 5'-phosphatase
EC 3.1.3.33
Class: Hydrolases > Acting on ester bonds > Phosphoric-monoester hydrolases
Systematic name: polynucleotide 5'-phosphohydrolase
Also called: 5'-polynucleotidase

## Reaction
* a 5'-phosphopolynucleotide + H2O = a polynucleotide + phosphate

## Reactions in KEGG
* 5'-Phosphopolynucleotide + H2O <=> Polynucleotide + Orthophosphate (R02249)

## Substrates
* 5'-phosphopolynucleotide; H2O

## Products
* polynucleotide; phosphate

## Comment
* Does not act on nucleoside monophosphates. Induced in Escherichia coli by T-even phages.

## Orthologs
* Poxviridae mRNA-capping enzyme catalytic subunit (D1R, K25991)
* Asfivirus mRNA-capping enzyme (NP868R, K26429)

## History
* EC 3.1.3.33 created 1972

## References
* Becker A and Hurwitz J. The enzymatic cleavage of phosphate termini from polynucleotides. J Biol Chem 242:936-50 (1967) PMID:4289819
